MN1
Organism: Homo sapiens
Identifier: Q10571
Protein name: Transcriptional activator MN1

Regulation collected from pathway and interaction resources:
1. EP300 (Histone acetyltransferase p300) activates MN1 [HPRD, SIGNOR; PMID 12569362]
2. hsa-miR-15a-5p targets the mRNA of MN1 [miRTarBase; PMID 21880628]

Intercellular roles and location: intracellular